Pathway figure: Correlation between CRISPR KO and CRISPRa screen gene hits within certain pathways
Paper: Complementary CRISPR screen highlights the contrasting role of membrane-bound and soluble ICAM-1 in regulating antigen-specific tumor cell killing by cytotoxic T cells. Ann-Kathrin Herzfeldt, et al. eLife. 2023;12(NA):e84314. PMC10586807, SF3_1
Automatic matches of the figure's words to Homo sapiens gene names (unchecked): TNF, CFLAR, CRYGD, SERPINB3, MAPK1, RIPK1, TNFRSF1A, ICAM1, ATG3, PIK3C3, MTOR, ATG10, ATG13, WNT3A, CCND1, BTRC, AXIN1, AJUBA, IFNK, IFNW1, IFNA1, IFNA2, IFNA4, IFNA5, IFNA6, IFNA7, IFNA8, IFNA10, IFNA13, IFNA14, IFNA16, IFNA17, IFNA21, IFNB1, PTPN2, SOCS1, JAK2, STAT1

Caption: Pearson’s or Spearman’s correlation between gene hits in antigen-dependent CRISPR KO and CRISPRa screens for (A) TNF signaling pathway, (B) NF-kB signaling pathway, (C) autophagy, (D) hippo signaling pathway, (E) mTOR signaling pathway and (F) IFN-γ signaling pathway. Beta scores were quantile-normalized and dashed lines indicate trendline for screen hits. Gray – not significant targets (FDR >5% or beta-score absolute value <1), green – KO specific sensitizing genes, blue – KO specific resistor genes; orange – activation specific sensitizing genes, red – activation specific resistor genes, purple – common gene hits.
